# (2,6dlyxHex3Me)1 (Cym)2 (Glc)2
KEGG glycan G06462

[Properties]
Mass: 774.8
Composition: (2,6dlyxHex3Me)1 (Cym)2 (Glc)2

[Cross-references]
CCSD
GlyTouCan: G32475PN
JCGGDB: JCGG-STR012488
